Reaction: Trihexosyl ceramide (homo sapiens) [side 1] = Trihexosyl ceramide (homo sapiens) [side 2]
Mass and charge balanced. Transport between compartments.
Compounds:
- Trihexosyl ceramide (homo sapiens) (MNXM91318; biggM:thcrm_hs), C37H66NO18*, charge 0, SMILES [*]C(=O)N[C@@H](CO[C@@H]1O[C@H](CO)[C@@H](O[C@@H]2O[C@H](CO)[C@H](O[C@H]3O[C@H](CO)[C@H](O)[C@H](O)[C@H]3O)[C@H](O)[C@H]2O)[C@H](O)[C@H]1O)[C@H](O)C=CCCCCCCCCCCCCC

The same reaction in each source database:
- BiGG: Trihexosyl ceramide (homo sapiens) [lysosome] = Trihexosyl ceramide (homo sapiens) [cytosol]

Names: Trihexosyl Ceramide Transport, Lysosomal

Source identifiers: BiGG THCRMtl
MetaNetX MNXR162950
